Curated chemical-gene interactions, Comparative Toxicogenomics Database
Organism: Aquarana catesbeiana

Interactions in context:
- the compound inhibits the reaction [Triiodothyronine metabolite results in increased expression of THRA mRNA] (PMID 15590988)
- the compound inhibits the reaction [Triiodothyronine metabolite binds to TTR protein] (PMID 12581883)

Compound: ioxynil (MeSH C008161)
